# Diabetic Retinopathy
Organism: Homo sapiens
Source: DisGeNet, disease

Members (11):
- AGT, AGTR1, CASP3, CRP, GAD2, ICAM1, PON1, SIRT1, SOD1, THBS1, VEGFA